a 5'-end 5'-monophospho-2'-deoxyribonucleoside-DNA (cpd42423) in ModelSEED biochemistry

Formed in:
- ATP + a 5'-end dephospho-2'-deoxyribonucleoside-DNA <=> ADP + H+ + a 5'-end 5'-monophospho-2'-deoxyribonucleoside-DNA (rxn49004)
- H2O + a 5'-end adenosine-5'-diphospho-5'-(2'-deoxyribonucleoside)-DNA <=> AMP + 2 H+ + a 5'-end 5'-monophospho-2'-deoxyribonucleoside-DNA (rxn53264)
- H2O + a 5'-end guanosine-5'-diphospho-5'-(2'-deoxyribonucleoside)-DNA <=> 2 H+ + GMP + a 5'-end 5'-monophospho-2'-deoxyribonucleoside-DNA (rxn53266)
- H2O + a 5'-end L-tyrosylphosphate-2'-deoxynucleoside-DNA <=> H+ + L-Tyrosine + a 5'-end 5'-monophospho-2'-deoxyribonucleoside-DNA (rxn55951)
- 2'-deoxyribonucleotide-(2'-deoxyribose 5'-phosphate)-2'-deoxyribonucleotide-DNA <=> H+ + a 5'-end 5'-monophospho-2'-deoxyribonucleoside-DNA + a 3'-end 2'-deoxyribonucleotide-(2,3-dehydro-2,3-deoxyribose 5'-phosphate)-DNA (rxn56120)
Consumed in:
- H2O + a 5'-end 5'-monophospho-2'-deoxyribonucleoside-DNA <=> Phosphate + a 5'-end dephospho-2'-deoxyribonucleoside-DNA (rxn56393)